MNXR104334: L-serine/L-cysteine Na-dependent exchange (Ser-L in)

Reaction: Na(+) [side 1] + L-serine [side 1] + L-cysteine [side 2] = Na(+) [side 2] + L-serine [side 2] + L-cysteine [side 1]
Mass and charge balanced. Transport between compartments.

The same reaction in each source database:
- BiGG SERCYSNaEx (L-serine/L-cysteine Na-dependent exchange (Ser-L in)): Sodium [cytosol] + L-Serine [cytosol] + L-Cysteine [extracellular] = L-Cysteine [cytosol] + Sodium [extracellular] + L-Serine [extracellular]
- VMH SERCYSNaEx: Sodium [extracellular] + L-cysteine [cytosol] + L-serine [extracellular] => Sodium [cytosol] + L-cysteine [extracellular] + L-serine [cytosol]
